Organism: Mycoplasma mycoides subsp. mycoides SC (strain CCUG 32753 / NCTC 10114 / PG1)

Sub-pathway: putrescine from N-carbamoylputrescine (transferase route)
Step 1 of 1: Putrescine carbamoyltransferase, gene ptcA (MSC_0703), UniProt Q6MSR6, EC 2.1.3.6
  carbamoyl phosphate + putrescine = N-carbamoylputrescine + phosphate + H(+) [RHEA:21936]
  Location: Cytoplasm
  Evidence for the pathway: by sequence model

Pathway: putrescine biosynthesis via agmatine pathway (amine and polyamine biosynthesis) in Mycoplasma mycoides subsp. mycoides SC (strain CCUG 32753 / NCTC 10114 / PG1).
